Gene expression changes in starch and sucrose metabolic pathways under salt stress
Exogenous Melatonin Enhances the Salt Tolerance of Celery (Apium graveolens L.) by Regulating Osmotic Adaptation and Energy Metabolism via Starch and Sucrose Metabolic Pathways. Zhiheng Chen, et al. Int J Mol Sci. 2026 Feb;27(3). PMC12897849, F7

Gene expression changes in starch and sucrose metabolic pathways under salt stress. Red (upregulated) and blue (downregulated) in the heatmap indicate gene expression trends, and expression was calculated using log2(FPKM + 1)
